Curated chemical-gene interactions, Comparative Toxicogenomics Database
Organism: Mus musculus

The compound results in increased expression of mRNA:
- Cpt1b, Cyp4a14, Ehhadh, Fabp1, Mogat1, Nos2, Pdk4 (PMID 23567314)
- Acox1, Cd36, Flg, Loricrin, S100a8 (PMID 36435305)
- Ppara (PMID 24374136)

The compound results in decreased expression of mRNA:
- Ppara, Ppard (PMID 36435305)
- Ccnd1 (PMID 23567314)

Interactions in context:
- [perfluorooctanoic acid co-treated with the compound] results in increased expression of PPARA mRNA (PMID 24374136)

Effects on cell and tissue processes:
- the compound promotes the reaction [Rosiglitazone promotes the reaction [[1-Methyl-3-isobutylxanthine co-treated with INS1 protein co-treated with Dexamethasone] results in increased fat cell differentiation]], in 3T3-L1 Cells (PMID 34800597)

Compound: perfluorohexanoic acid (MeSH C479228)
